# Zip-Prkcz-Kcnab2 complex
Organism: Rattus norvegicus
Source: CORUM 5.0

Subunits:
1. Kcnab2
2. Prkcz
3. Sqstm1